Tetrachlorodibenzodioxin (part 40 of 41)
Mus musculus, Comparative Toxicogenomics Database, MeSH D013749

- [Tetrachlorodibenzodioxin affects the methylation of ZFP518A intron] which results in increased expression of ZFP518A mRNA (PMID 33017471, 33017471)
- [Tetrachlorodibenzodioxin co-treated with Ethinyl Estradiol] results in increased expression of ZFP60 mRNA (PMID 17942748)
- [Tetrachlorodibenzodioxin co-treated with Ethinyl Estradiol] results in increased expression of ZFP622 mRNA (PMID 17942748)
- [Tetrachlorodibenzodioxin co-treated with Ethinyl Estradiol] results in increased expression of ZFP644 mRNA (PMID 17942748)
- [Tetrachlorodibenzodioxin co-treated with Ethinyl Estradiol] results in increased expression of ZFP91 mRNA (PMID 17942748)
- [Tetrachlorodibenzodioxin affects the methylation of ZFP934 promoter] which results in decreased expression of ZFP934 mRNA (PMID 33017471, 33017471)
- [Tetrachlorodibenzodioxin affects the methylation of ZFP936 intron] which results in increased expression of ZFP936 mRNA (PMID 33017471, 33017471)
- [Tetrachlorodibenzodioxin co-treated with Ethinyl Estradiol] results in increased expression of ZFPL1 mRNA (PMID 17942748)
- [Tetrachlorodibenzodioxin affects the methylation of ZFPM2 promoter] which results in increased expression of ZFPM2 mRNA (PMID 33017471, 33017471)
- [Tetrachlorodibenzodioxin co-treated with Ethinyl Estradiol] results in increased expression of ZFY2 mRNA (PMID 17942748)
- [Tetrachlorodibenzodioxin co-treated with Ethinyl Estradiol] results in increased expression of ZFYVE19 mRNA (PMID 17942748)
- [Tetrachlorodibenzodioxin co-treated with Ethinyl Estradiol] results in increased expression of ZGPAT mRNA (PMID 17942748)
- [Tetrachlorodibenzodioxin co-treated with Ethinyl Estradiol] results in increased expression of ZIC1 mRNA (PMID 17942748)
- [Tetrachlorodibenzodioxin co-treated with Ethinyl Estradiol] results in increased expression of ZKSCAN6 mRNA (PMID 17942748)
- [Tetrachlorodibenzodioxin co-treated with Ethinyl Estradiol] results in increased expression of ZMPSTE24 mRNA (PMID 17942748)
- [Tetrachlorodibenzodioxin co-treated with Ethinyl Estradiol] results in increased expression of ZMYND10 mRNA (PMID 17942748)
- [Tetrachlorodibenzodioxin co-treated with Ethinyl Estradiol] results in decreased expression of ZMYND11 mRNA (PMID 17942748)
- [Tetrachlorodibenzodioxin co-treated with Ethinyl Estradiol] results in increased expression of ZMYND8 mRNA (PMID 17942748)
- [Tetrachlorodibenzodioxin co-treated with Ethinyl Estradiol] results in increased expression of ZNHIT2 mRNA (PMID 17942748)
- [Tetrachlorodibenzodioxin co-treated with Ethinyl Estradiol] results in increased expression of ZNRF1 mRNA (PMID 17942748)
- [Tetrachlorodibenzodioxin co-treated with Ethinyl Estradiol] results in increased expression of ZRANB2 mRNA (PMID 17942748)
- [Tetrachlorodibenzodioxin co-treated with Ethinyl Estradiol] results in increased expression of ZSCAN21 mRNA (PMID 17942748)
- [Tetrachlorodibenzodioxin co-treated with Lipopolysaccharides] results in increased methylation of ZSCAN22 gene (PMID 21212295)
- [Tetrachlorodibenzodioxin co-treated with Ethinyl Estradiol] results in increased expression of ZSWIM3 mRNA (PMID 17942748)
- [Tetrachlorodibenzodioxin co-treated with Ethinyl Estradiol] results in increased expression of ZYX mRNA (PMID 17942748)

Effects on cell and tissue processes:
- Tetrachlorodibenzodioxin affects adaptive immune response, in Lung (PMID 24194396)
- Tetrachlorodibenzodioxin affects amino acid metabolic process, in Liver (PMID 38013089)
- Tetrachlorodibenzodioxin affects amino acid metabolic process, in Serum (PMID 38013089)
- [Tetrachlorodibenzodioxin affects amino acid metabolic process] which results in decreased abundance of Arginine, in Serum (PMID 38013089)
- [Tetrachlorodibenzodioxin affects amino acid metabolic process] which results in decreased abundance of Leucine, in Liver (PMID 38013089)
- [Tetrachlorodibenzodioxin affects amino acid metabolic process] which results in increased abundance of Alanine, in Serum (PMID 38013089)
- [Tetrachlorodibenzodioxin affects amino acid metabolic process] which results in increased abundance of Arginine, in Liver (PMID 38013089)
- [Tetrachlorodibenzodioxin affects amino acid metabolic process] which results in increased abundance of Aspartic Acid, in Serum (PMID 38013089)
- [Tetrachlorodibenzodioxin affects amino acid metabolic process] which results in increased abundance of Citrulline, in Liver (PMID 38013089)
- [Tetrachlorodibenzodioxin affects amino acid metabolic process] which results in increased abundance of Glutamine, in Serum (PMID 38013089)
- [Tetrachlorodibenzodioxin affects amino acid metabolic process] which results in increased abundance of Glutamine, in Liver (PMID 38013089)
- [Tetrachlorodibenzodioxin affects amino acid metabolic process] which results in increased abundance of Histidine, in Serum (PMID 38013089)
- [Tetrachlorodibenzodioxin affects amino acid metabolic process] which results in increased abundance of Histidine, in Liver (PMID 38013089)
- [Tetrachlorodibenzodioxin affects amino acid metabolic process] which results in increased abundance of Lysine, in Serum (PMID 38013089)
- [Tetrachlorodibenzodioxin affects amino acid metabolic process] which results in increased abundance of Lysine, in Liver (PMID 38013089)
- [Tetrachlorodibenzodioxin affects amino acid metabolic process] which results in increased abundance of Methionine, in Liver (PMID 38013089)
- [Tetrachlorodibenzodioxin affects amino acid metabolic process] which results in increased abundance of Methionine, in Serum (PMID 38013089)
- [Tetrachlorodibenzodioxin affects amino acid metabolic process] which results in increased abundance of Phenylalanine, in Serum (PMID 38013089)
- [Tetrachlorodibenzodioxin affects amino acid metabolic process] which results in increased abundance of Proline, in Serum (PMID 38013089)
- [Tetrachlorodibenzodioxin affects amino acid metabolic process] which results in increased abundance of Serine, in Serum (PMID 38013089)
- [Tetrachlorodibenzodioxin affects amino acid metabolic process] which results in increased abundance of Serine, in Liver (PMID 38013089)
- [Tetrachlorodibenzodioxin affects amino acid metabolic process] which results in increased abundance of Threonine, in Liver (PMID 38013089)
- [Tetrachlorodibenzodioxin affects amino acid metabolic process] which results in increased abundance of Tyrosine, in Serum (PMID 38013089)
- Tetrachlorodibenzodioxin affects ammonium homeostasis, in Serum (PMID 38013089)
- [Tetrachlorodibenzodioxin affects ammonium homeostasis] which results in increased abundance of Ammonia, in Serum (PMID 38013089)
- [Tetrachlorodibenzodioxin co-treated with AHR protein] results in increased apoptotic DNA fragmentation, in Cerebellar Cortex, Neurons, Cells, Cultured (PMID 21534955)
- Tetrachlorodibenzodioxin results in increased apoptotic DNA fragmentation, in Thymocytes (PMID 9070360)
- 3'-methoxy-4'-nitroflavone inhibits the reaction [Tetrachlorodibenzodioxin results in decreased apoptotic process], in Lymphocytes, Cell Line, Tumor (PMID 17823287)
- alpha-naphthoflavone inhibits the reaction [[Tetrachlorodibenzodioxin co-treated with AHR protein] results in increased apoptotic process], in Cerebellar Cortex, Neurons, Cells, Cultured (PMID 21534955)
- alpha-naphthoflavone inhibits the reaction [Tetrachlorodibenzodioxin results in increased apoptotic process], in T-Lymphocytes (PMID 18334599)
- CFLAR inhibits the reaction [Tetrachlorodibenzodioxin results in increased apoptotic process], in T-Lymphocytes (PMID 18334599)
- KL protein inhibits the reaction [Tetrachlorodibenzodioxin promotes the reaction [lipopolysaccharide, E coli O55-B5 results in increased apoptotic process]], in Seminiferous Tubules (PMID 29885354)
- [Lipopolysaccharides co-treated with Tetrachlorodibenzodioxin] results in increased apoptotic process, in Liver (PMID 12878042)
- MEG3 protein affects the reaction [Tetrachlorodibenzodioxin results in increased apoptotic process], in Embryo, Mammalian, Palate, Mesenchymal Stem Cells, Cells, Cultured (PMID 40024514)
- N-(2-cyclohexyloxy-4-nitrophenyl)methanesulfonamide inhibits the reaction [Tetrachlorodibenzodioxin results in decreased apoptotic process], in Lymphocytes, Cell Line, Tumor (PMID 17823287)
- Resveratrol inhibits the reaction [[Tetrachlorodibenzodioxin co-treated with AHR protein] results in increased apoptotic process], in Cerebellar Cortex, Neurons, Cells, Cultured (PMID 21534955)
- Resveratrol inhibits the reaction [Tetrachlorodibenzodioxin results in increased apoptotic process], in Thymocytes (PMID 20715097)
- Resveratrol inhibits the reaction [Tetrachlorodibenzodioxin results in increased apoptotic process], in Thymus Gland (PMID 20715097)
- Resveratrol inhibits the reaction [Tetrachlorodibenzodioxin results in increased apoptotic process], in Liver (PMID 20715097)
- Resveratrol inhibits the reaction [Tetrachlorodibenzodioxin results in increased apoptotic process], in Lung (PMID 20715097)
- [Tetrachlorodibenzodioxin co-treated with AHR protein] results in increased apoptotic process, in Cerebellar Cortex, Neurons, Cells, Cultured (PMID 21534955)
- Tetrachlorodibenzodioxin inhibits the reaction [Staurosporine results in increased apoptotic process], in Myoblasts, Cells, Cultured (PMID 18172213)
- Tetrachlorodibenzodioxin promotes the reaction [lipopolysaccharide, E coli O55-B5 results in increased apoptotic process], in Seminiferous Tubules (PMID 29885354)
- Tetrachlorodibenzodioxin results in increased apoptotic process, in Thymocytes (PMID 10527913, 14718643, 18958664)
- Tetrachlorodibenzodioxin results in increased apoptotic process, in T-Lymphocytes (PMID 12373453, 18334599, 9772099)
- Tetrachlorodibenzodioxin results in increased apoptotic process, in Salivary Glands, Epithelial Cells (PMID 16125745)
- Tetrachlorodibenzodioxin results in increased apoptotic process, in Pituitary Gland, Cell Line, Tumor (PMID 15664267)
- Tetrachlorodibenzodioxin results in increased apoptotic process, in Thymus Gland (PMID 20715097)
- Tetrachlorodibenzodioxin results in increased apoptotic process, in Liver (PMID 20715097)
- Tetrachlorodibenzodioxin results in increased apoptotic process, in Lung (PMID 20715097)
- Tetrachlorodibenzodioxin results in increased apoptotic process, in Embryo, Mammalian, Molar, Epithelium (PMID 14728976)
- Tetrachlorodibenzodioxin results in increased apoptotic process, in Islets of Langerhans (PMID 31776611)
- Tetrachlorodibenzodioxin results in increased apoptotic process, in Embryo, Mammalian, Palate, Mesenchymal Stem Cells, Cells, Cultured (PMID 40024514)
- Tetrachlorodibenzodioxin results in decreased B cell differentiation, in Fetus, Liver (PMID 24709672)
- Tetrachlorodibenzodioxin affects bile acid secretion, in Bile (PMID 29452137)
- [Tetrachlorodibenzodioxin affects bile acid secretion] which affects the secretion of tauromuricholic acid, in Bile (PMID 29452137)
- [Tetrachlorodibenzodioxin affects bile acid secretion] which results in decreased secretion of Cholic Acid, in Bile (PMID 29452137)
- [Tetrachlorodibenzodioxin affects bile acid secretion] which results in decreased secretion of Deoxycholic Acid, in Bile (PMID 29452137)
- [Tetrachlorodibenzodioxin affects bile acid secretion] which results in decreased secretion of Lithocholic Acid, in Bile (PMID 29452137)
- [Tetrachlorodibenzodioxin affects bile acid secretion] which results in decreased secretion of muricholic acid, in Bile (PMID 29452137)
- [Tetrachlorodibenzodioxin affects bile acid secretion] which results in decreased secretion of Taurocholic Acid, in Bile (PMID 29452137)
- [Tetrachlorodibenzodioxin affects bile acid secretion] which results in decreased secretion of Taurodeoxycholic Acid, in Bile (PMID 29452137)
- [Tetrachlorodibenzodioxin affects bile acid secretion] which results in decreased secretion of Ursodeoxycholic Acid, in Bile (PMID 29452137)
- [Tetrachlorodibenzodioxin affects bile acid secretion] which results in increased secretion of Taurochenodeoxycholic Acid, in Bile (PMID 29452137)
- [Tetrachlorodibenzodioxin affects bile acid secretion] which results in increased secretion of ursodoxicoltaurine, in Bile (PMID 29452137)
- Tetrachlorodibenzodioxin results in decreased blastocyst formation, in Embryo, Mammalian (PMID 36029422)
- Tetrachlorodibenzodioxin results in decreased bone marrow development, in Femur, Bone Marrow (PMID 29673856)
- AHR mutant form inhibits the reaction [Tetrachlorodibenzodioxin inhibits the reaction [FGF2 protein results in increased branching involved in mammary gland duct morphogenesis]], in Mammary Glands, Animal, Epithelial Cells (PMID 23212921)
- Egtazic Acid inhibits the reaction [Tetrachlorodibenzodioxin inhibits the reaction [FGF2 protein results in increased branching involved in mammary gland duct morphogenesis]], in Mammary Glands, Animal, Epithelial Cells (PMID 23212921)
- Tetrachlorodibenzodioxin inhibits the reaction [FGF2 protein results in increased branching involved in mammary gland duct morphogenesis], in Mammary Glands, Animal, Epithelial Cells (PMID 23212921)
- Tetrachlorodibenzodioxin results in increased calcitriol biosynthetic process from calciol, in Serum (PMID 29673856)
- [Tetrachlorodibenzodioxin results in increased calcitriol biosynthetic process from calciol] which results in decreased secretion of Calcifediol, in Serum (PMID 29673856)
- [Tetrachlorodibenzodioxin results in increased calcitriol biosynthetic process from calciol] which results in increased secretion of Calcitriol, in Serum (PMID 29673856)
- Tetrachlorodibenzodioxin inhibits the reaction [Acetylcholine results in increased calcium-mediated signaling], in Myoblasts, Cell Line (PMID 18172213)
- Tetrachlorodibenzodioxin promotes the reaction [Caffeine results in increased calcium-mediated signaling], in Myoblasts, Cell Line (PMID 18172213)
- Tetrachlorodibenzodioxin results in increased calcium-mediated signaling, in B-Lymphocytes (PMID 7826659)
- Tetrachlorodibenzodioxin results in increased calcium-mediated signaling, in Neurons, Cell Line, Tumor (PMID 18996433)
- Tetrachlorodibenzodioxin results in decreased cardiac muscle tissue morphogenesis, in Embryonic Structures, Heart (PMID 26139165)
- S-Adenosylmethionine inhibits the reaction [[[Tetrachlorodibenzodioxin results in increased activity of AHR protein] which results in decreased CD8-positive, alpha-beta T cell activation] which results in decreased defense response to virus], in T-Lymphocytes, Cytotoxic (PMID 36847456)
- [[Tetrachlorodibenzodioxin results in increased activity of AHR protein] which results in decreased CD8-positive, alpha-beta T cell activation] which results in decreased defense response to virus, in T-Lymphocytes, Cytotoxic (PMID 36847456)
- Tetrachlorodibenzodioxin results in decreased cell cycle, in Thymocytes (PMID 11000096)
- Tetrachlorodibenzodioxin results in decreased cell cycle, in Liver (PMID 16636136)
- Tetrachlorodibenzodioxin promotes the reaction [FASL protein results in increased cell death], in T-Lymphocytes (PMID 12373453)
- Tetrachlorodibenzodioxin promotes the reaction [FAS protein results in increased cell death], in T-Lymphocytes (PMID 12373453)
- Tetrachlorodibenzodioxin results in decreased cell death, in Embryo, Mammalian, Palate, Epithelial Cells (PMID 2734791, 2763295)
- Tetrachlorodibenzodioxin results in increased cell death, in Thymocytes (PMID 8658555)
- Tetrachlorodibenzodioxin results in increased cell death, in T-Lymphocytes (PMID 8658555)
- Tetrachlorodibenzodioxin results in increased cell death, in Neurons, Cell Line, Tumor (PMID 18996433)
- Resveratrol inhibits the reaction [Tetrachlorodibenzodioxin results in decreased cell differentiation], in T-Lymphocytes (PMID 20715097)
- Tetrachlorodibenzodioxin affects cell differentiation, in Embryo, Mammalian, Palate, Epithelial Cells (PMID 2734791, 2763295, 2998748)
- Tetrachlorodibenzodioxin promotes the reaction [AGT protein modified form results in increased cell differentiation], in Kidney, Myofibroblasts (PMID 18670907)
- Tetrachlorodibenzodioxin results in decreased cell differentiation, in B-Lymphocytes, Cell Line (PMID 12883080, 18483191)
- Tetrachlorodibenzodioxin results in decreased cell differentiation, in Mammary Glands, Animal, Epithelial Cells (PMID 19490989)
- Tetrachlorodibenzodioxin results in decreased cell differentiation, in T-Lymphocytes (PMID 20715097)
- Tetrachlorodibenzodioxin results in decreased cell differentiation, in B-Lymphocytes, Cell Line, Tumor (PMID 21296099)
- Tetrachlorodibenzodioxin inhibits the reaction [[Ionomycin co-treated with Tetradecanoylphorbol Acetate] results in increased cell population proliferation], in B-Lymphocytes (PMID 7826659)
- Tetrachlorodibenzodioxin results in decreased cell population proliferation, in Liver (PMID 16636136)
- Tetrachlorodibenzodioxin results in decreased cell population proliferation, in Osteoblasts, Cell Line (PMID 25194622)
- U 0126 inhibits the reaction [Tetrachlorodibenzodioxin results in decreased cell population proliferation], in Osteoblasts, Cell Line (PMID 25194622)
- CBL protein affects the reaction [Tetrachlorodibenzodioxin results in decreased cellular metabolic process], in Neural Stem Cells, Cell Line, Transformed (PMID 39880321)
- MEG3 protein affects the reaction [Tetrachlorodibenzodioxin results in decreased cellular metabolic process], in Embryo, Mammalian, Palate, Mesenchymal Stem Cells, Cells, Cultured (PMID 40024514)
- MEG3 protein affects the reaction [[Tretinoin co-treated with Tetrachlorodibenzodioxin] results in decreased cellular metabolic process], in Embryo, Mammalian, Palate, Mesenchymal Stem Cells, Cells, Cultured (PMID 40024514)
- Tetrachlorodibenzodioxin results in decreased cellular metabolic process, in Embryo, Mammalian, Palate, Mesenchymal Stem Cells, Cells, Cultured (PMID 40024514)
- Tetrachlorodibenzodioxin results in decreased cellular metabolic process, in Neural Stem Cells, Cell Line, Transformed (PMID 39880321)
- [Tretinoin co-treated with Tetrachlorodibenzodioxin] results in decreased cellular metabolic process, in Embryo, Mammalian, Palate, Mesenchymal Stem Cells, Cells, Cultured (PMID 40024514)
- Tetrachlorodibenzodioxin affects cellular respiration, in Mitochondria, Liver (PMID 11781075)
- Tetrachlorodibenzodioxin results in decreased cellular respiration, in Liver, Cell Line, Tumor (PMID 27105554)
- Tetrachlorodibenzodioxin results in increased cellular response to 2,3,7,8-tetrachlorodibenzodioxine, in Liver (PMID 25975270)
- TIPARP gene mutant form promotes the reaction [Tetrachlorodibenzodioxin results in increased cellular response to 2,3,7,8-tetrachlorodibenzodioxine], in Liver (PMID 25975270)
- Tetrachlorodibenzodioxin results in increased cellular response to virus, in T-Lymphocytes (PMID 33449811)
- [Tetrachlorodibenzodioxin results in increased cellular response to virus] which affects DNA methylation, in T-Lymphocytes (PMID 33449811)
- [Tetrachlorodibenzodioxin results in increased cellular response to virus] which affects T cell activation, in T-Lymphocytes (PMID 33449811)
- [[Tetrachlorodibenzodioxin results in increased cellular response to virus] which affects T cell activation] which affects DNA methylation, in T-Lymphocytes (PMID 33449811)
- Tetrachlorodibenzodioxin affects ceramide biosynthetic process, in Embryo, Mammalian, Neural Stem Cells, Cell Line (PMID 34627992)
- [Tetrachlorodibenzodioxin affects ceramide biosynthetic process] which results in decreased abundance of ceramide 1-phosphate, in Embryo, Mammalian, Neural Stem Cells, Cell Line (PMID 34627992)
- Tetrachlorodibenzodioxin results in increased ceramide biosynthetic process, in Liver (PMID 28238261)
- Tetrachlorodibenzodioxin results in increased cholesterol biosynthetic process, in Liver (PMID 28238261)
- [Tetrachlorodibenzodioxin co-treated with bisphenol A co-treated with 2,4,5,2',4',5'-hexachlorobiphenyl co-treated with Diethylhexyl Phthalate] affects cholesterol metabolic process, in Liver (PMID 23756648)
- Tetrachlorodibenzodioxin results in increased cholesterol metabolic process, in Liver (PMID 28238261)
- F2R gene mutant form inhibits the reaction [Tetrachlorodibenzodioxin results in increased connective tissue replacement involved in inflammatory response wound healing], in Liver (PMID 27613713)
- Tetrachlorodibenzodioxin results in increased connective tissue replacement involved in inflammatory response wound healing, in Liver (PMID 27613713)
- F2R gene mutant form inhibits the reaction [Tetrachlorodibenzodioxin results in increased cytokine production involved in inflammatory response], in Liver (PMID 27613713)
- Tetrachlorodibenzodioxin results in increased cytokine production involved in inflammatory response, in Liver (PMID 27613713)
- Tetrachlorodibenzodioxin results in increased dendrite arborization, in Pyramidal Cells (PMID 33956508)
- Tetrachlorodibenzodioxin affects dendritic cell homeostasis, in Dendritic Cells (PMID 26377647)
- Tetrachlorodibenzodioxin affects DNA methylation, in B-Lymphocytes (PMID 21212295)
- Tetrachlorodibenzodioxin affects the reaction [Lipopolysaccharides affects DNA methylation], in B-Lymphocytes (PMID 21212295)
- [bisphenol A co-treated with Tetrachlorodibenzodioxin co-treated with 2,4,5,2',4',5'-hexachlorobiphenyl co-treated with Diethylhexyl Phthalate] inhibits the reaction [[Dietary Fats co-treated with Sucrose] results in increased fat cell proliferation], in Subcutaneous Fat (PMID 25909471)
- [bisphenol A co-treated with Tetrachlorodibenzodioxin co-treated with 2,4,5,2',4',5'-hexachlorobiphenyl co-treated with Diethylhexyl Phthalate] inhibits the reaction [[Dietary Fats co-treated with Sucrose] results in increased fat cell proliferation], in Intra-Abdominal Fat (PMID 25909471)
- [Dietary Fats affects the susceptibility to Tetrachlorodibenzodioxin] which results in decreased fat pad development, in Adipose Tissue (PMID 28774668)
- [Dietary Fats affects the susceptibility to Tetrachlorodibenzodioxin] which results in increased fat pad development, in Adipose Tissue (PMID 28774668)
- Tetrachlorodibenzodioxin affects female pregnancy, in Uterus (PMID 37854252)
- Tetrachlorodibenzodioxin results in decreased glucose homeostasis, in Blood (PMID 28213091)
- [Tetrachlorodibenzodioxin results in decreased glucose homeostasis] which results in decreased abundance of Blood Glucose, in Blood (PMID 28213091)
- Tetrachlorodibenzodioxin affects the reaction [Dietary Fats affects glucose metabolic process], in Serum (PMID 37115651)
- [Tetrachlorodibenzodioxin co-treated with Dietary Fats] results in decreased grooming behavior (PMID 38838945)
- Tetrachlorodibenzodioxin results in decreased grooming behavior (PMID 38838945)
- Tetrachlorodibenzodioxin results in increased heme catabolic process, in Liver (PMID 28213091)
- [Tetrachlorodibenzodioxin results in increased heme catabolic process] which results in increased abundance of Bilirubin, in Serum (PMID 28213091)
- [Tetrachlorodibenzodioxin results in increased heme catabolic process] which results in increased abundance of Bilirubin, in Urine (PMID 28213091)
- [Tetrachlorodibenzodioxin co-treated with arsenite] results in increased hemoglobin biosynthetic process, in Serum (PMID 23369756)
- Tetrachlorodibenzodioxin affects homeostasis of number of cells within a tissue, in Thymus Gland, Thymocytes (PMID 16545771)
- Tetrachlorodibenzodioxin promotes the reaction [Pentachlorophenol inhibits the reaction [OVAL protein results in increased immunoglobulin production involved in immunoglobulin-mediated immune response]], in Plasma (PMID 24051191)
- Tetrachlorodibenzodioxin results in decreased immunoglobulin production involved in immunoglobulin-mediated immune response, in Serum (PMID 24713691)
- Tetrachlorodibenzodioxin affects innate immune response, in Lung (PMID 24194396)
- Tetrachlorodibenzodioxin affects innate vocalization behavior (PMID 29445839)
- Tetrachlorodibenzodioxin results in decreased iron ion homeostasis, in Liver (PMID 28213091)
- [Tetrachlorodibenzodioxin results in decreased iron ion homeostasis] which results in increased abundance of Iron, in Blood (PMID 28213091)
- [Tetrachlorodibenzodioxin results in decreased iron ion homeostasis] which results in increased abundance of Iron, in Urine (PMID 28213091)
- Tetrachlorodibenzodioxin affects learning (PMID 33956508)
- Tetrachlorodibenzodioxin inhibits the reaction [CXCL13 protein results in increased leukocyte chemotaxis], in B-Lymphocytes (PMID 19571490)
- Tetrachlorodibenzodioxin results in increased leukocyte migration involved in inflammatory response, in Adipose Tissue (PMID 26862745)
- Tetrachlorodibenzodioxin results in increased leukocyte migration involved in inflammatory response, in Hepatocytes (PMID 28302560)
- Tetrachlorodibenzodioxin results in increased leukotriene B4 biosynthetic process, in Liver (PMID 28487374)
- Tetrachlorodibenzodioxin results in increased lipid droplet formation, in Liver, Lipid Droplets (PMID 36534932)
- orientin inhibits the reaction [Tetrachlorodibenzodioxin results in decreased lipid transport involved in lipid storage], in 3T3-L1 Cells, Adipocytes (PMID 32044341)
- Tetrachlorodibenzodioxin results in decreased lipid transport involved in lipid storage, in 3T3-L1 Cells, Adipocytes (PMID 32044341)
- Tetrachlorodibenzodioxin inhibits the reaction [Lipopolysaccharides results in increased lymphocyte activation], in B-Lymphocytes (PMID 21212295)
- Tetrachlorodibenzodioxin affects macrophage homeostasis, in Macrophages (PMID 26377647)
- actein inhibits the reaction [Tetrachlorodibenzodioxin results in increased membrane lipid catabolic process], in Osteoblasts, Cell Line (PMID 28836330)
- actein inhibits the reaction [[Tetrachlorodibenzodioxin results in increased membrane lipid catabolic process] which results in increased oxidation of Cardiolipins], in Osteoblasts, Cell Line (PMID 28836330)
- Tetrachlorodibenzodioxin results in increased membrane lipid catabolic process, in Liver (PMID 10774821)
- Tetrachlorodibenzodioxin results in increased membrane lipid catabolic process, in Neurons, Cell Line, Tumor (PMID 18996433)
- Tetrachlorodibenzodioxin results in increased membrane lipid catabolic process, in Brain (PMID 9538044)
- Tetrachlorodibenzodioxin results in increased membrane lipid catabolic process, in Placenta (PMID 8983165)
- Tetrachlorodibenzodioxin results in increased membrane lipid catabolic process, in Fetus (PMID 8983165)
- Tetrachlorodibenzodioxin results in increased membrane lipid catabolic process, in Osteoblasts, Cell Line (PMID 28836330)
- [Tetrachlorodibenzodioxin results in increased membrane lipid catabolic process] which results in increased oxidation of Cardiolipins, in Osteoblasts, Cell Line (PMID 28836330)
- Resveratrol inhibits the reaction [Tetrachlorodibenzodioxin results in decreased mitochondrial electron transport, cytochrome c to oxygen], in Pancreas, Mitochondria (PMID 30165701)
- Tetrachlorodibenzodioxin results in decreased mitochondrial electron transport, cytochrome c to oxygen, in Pancreas, Mitochondria (PMID 30165701)
- Tetrachlorodibenzodioxin results in decreased multicellular organism growth (PMID 28487374)
- Tetrachlorodibenzodioxin results in increased NADP biosynthetic process, in Liver (PMID 26582802)
- Tetrachlorodibenzodioxin results in increased necrotic cell death, in Hepatocytes (PMID 28302560)
- Tetrachlorodibenzodioxin results in increased negative regulation of adipose tissue development, in Femur, Bone Marrow (PMID 29673856)
- Tetrachlorodibenzodioxin results in increased negative regulation of autophagy, in Embryo, Mammalian, Palate (PMID 39401686)
- actein inhibits the reaction [Tetrachlorodibenzodioxin results in increased negative regulation of biomineral tissue development], in Osteoblasts, Cell Line (PMID 28836330)
- Tetrachlorodibenzodioxin results in increased negative regulation of biomineral tissue development, in Osteoblasts, Cell Line (PMID 28836330)
- Tetrachlorodibenzodioxin results in increased negative regulation of cardiac muscle cell differentiation, in Mouse Embryonic Stem Cells, Myocytes, Cardiac (PMID 24058054)
- 2-(2-amino-3-methoxyphenyl)-4H-1-benzopyran-4-one inhibits the reaction [Tetrachlorodibenzodioxin results in increased negative regulation of cell population proliferation], in Osteoblasts, Cell Line (PMID 28836330)
- 2-methyl-2H-pyrazole-3-carboxylic acid (2-methyl-4-o-tolylazophenyl)amide inhibits the reaction [Tetrachlorodibenzodioxin affects negative regulation of cell population proliferation], in Liver, Stem Cells, Cells, Cultured (PMID 24013123)
- 3'-methoxy-4'-nitroflavone inhibits the reaction [Tetrachlorodibenzodioxin affects negative regulation of cell population proliferation], in Liver, Stem Cells, Cells, Cultured (PMID 24013123)
- actein inhibits the reaction [Tetrachlorodibenzodioxin results in increased negative regulation of cell population proliferation], in Osteoblasts, Cell Line (PMID 28836330)
- SB 203580 inhibits the reaction [Tetrachlorodibenzodioxin results in increased negative regulation of cell population proliferation], in Osteoblasts, Cell Line (PMID 28836330)
- Tetrachlorodibenzodioxin affects negative regulation of cell population proliferation, in Liver, Stem Cells, Cells, Cultured (PMID 24013123)
- Tetrachlorodibenzodioxin results in increased negative regulation of cell population proliferation, in Osteoblasts, Cell Line (PMID 28836330)
- Tetrachlorodibenzodioxin results in increased negative regulation of cell population proliferation, in Embryo, Mammalian, Palate (PMID 39401686)
